Reaction: H2O + Uridine monophosphate-uridine <-> Uridine + Uridine 3'-phosphate (SABIO-RK)

Balaenoptera physalus: pancreatic ribonuclease (EC 4.6.1.18). Source: A comparative study of several pancreatic ribonucleases: cleavage of dinucleoside phosphates and nucleoside cyclic phosphates (PMID 5724562).
  H2O + Uridine monophosphate-uridine => Uridine 3'-phosphate + Uridine; tissue pancreas; rate law Michaelis-Menten; pH 7; Km(Uridine monophosphate-uridine) 0.00025 M, concentration(Uridine monophosphate-uridine) 0.0004 to 0.002 M, Vmax 2.517 mol/s
  H2O + Uridine monophosphate-uridine => Uridine 3'-phosphate + Uridine; tissue pancreas; rate law Michaelis-Menten; pH 7; concentration(Uridine monophosphate-uridine) 0.0004 to 0.002 M, Km(Uridine monophosphate-uridine) 0.00023 M, Vmax 2.517 mol/s
Bos taurus: pancreatic ribonuclease (EC 4.6.1.18), RNASE1 (P61823). Source: A comparative study of several pancreatic ribonucleases: cleavage of dinucleoside phosphates and nucleoside cyclic phosphates (PMID 5724562).
  H2O + Uridine monophosphate-uridine => Uridine + Uridine 3'-phosphate; tissue pancreas; rate law Michaelis-Menten; pH 7; Km(Uridine monophosphate-uridine) 0.00058 M, concentration(Uridine monophosphate-uridine) 0.0004 to 0.002 M, Vmax 2.2 mol/s
Equus caballus: pancreatic ribonuclease (EC 4.6.1.18), RNASE1 (P00674). Source: A comparative study of several pancreatic ribonucleases: cleavage of dinucleoside phosphates and nucleoside cyclic phosphates (PMID 5724562).
  H2O + Uridine monophosphate-uridine => Uridine 3'-phosphate + Uridine; tissue pancreas; rate law Michaelis-Menten; pH 7; Km(Uridine monophosphate-uridine) 0.00031 M, Vmax 1.017 mol/s, concentration(Uridine monophosphate-uridine) 0.0004 to 0.002 M
  H2O + Uridine monophosphate-uridine => Uridine + Uridine 3'-phosphate; tissue pancreas; rate law Michaelis-Menten; pH 7; Vmax 0.95 mol/s, Km(Uridine monophosphate-uridine) 0.00031 M, concentration(Uridine monophosphate-uridine) 0.0004 to 0.002 M
Sus scrofa: pancreatic ribonuclease (EC 4.6.1.18), RNASE1 (P00671). Source: A comparative study of several pancreatic ribonucleases: cleavage of dinucleoside phosphates and nucleoside cyclic phosphates (PMID 5724562).
  H2O + Uridine monophosphate-uridine => Uridine 3'-phosphate + Uridine; tissue pancreas; rate law Michaelis-Menten; pH 7; Km(Uridine monophosphate-uridine) 0.00039 M, Vmax 0.95 mol/s, concentration(Uridine monophosphate-uridine) 0.0004 to 0.002 M